LINC02591 (Homo sapiens): relations recorded in Comparative Toxicogenomics Database

LINC02591 is affected by benzo[a]pyrene [PMID 27901495].